Organism: Homo sapiens

Regulation collected from pathway and interaction resources:
- AR (Androgen receptor) regulates transcription of [this gene product] [HTRIdb; PMID 20610535]

Intercellular roles and location: intracellular

Target: STARD8
Identifier: Q92502
Protein name: StAR-related lipid transfer protein 8